Prkab1, protein kinase, AMP-activated, beta 1 non-catalytic subunit (Mus musculus)

Lipid-related gene in the LIPID MAPS Proteome Database (LMP001899). Gene ID 19079. UniProt Q542K0.

Synonyms: 1300015D22Rik; AU021155; E430008F22
Map Location: 5 F 5
GO function: AMP-activated protein kinase activity (TAS)
GO process: positive regulation of gene expression (IEA); protein heterooligomerization (IEA); regulation of catalytic activity (IEA)
GO component: AMP-activated protein kinase complex (IEA); nucleus (IDA)
Domains: Association with the SNF1 complex (ASC) domain; Immunoglobulin E-set